# LexA regulon

Organism: Rhodospirillum rubrum ATCC 11170
Source: RegPrecise 3
Regulator type: Transcription factor
Regulation mode: repressor
Size: 3 genes in 3 operons
Method: comparative genomics reconstruction; positions are relative to the first gene's start codon

Regulated operons:
Operon recA
  Sites: GATCTTGTTCTGTTC at -104 (score 4.4); GAACAAAAAGAGTAC at -68 (score 1)
  recA (Rru_A2819): Recombinase A
Operon lexA
  Site: GAACCAAAGTAGAAC at -114 (score 0.9)
  lexA (Rru_A1898): SOS-response repressor and protease LexA (EC 3.4.21.88)
Operon dinB
  Site: GAACATTTAGGGTAC at -54 (score 1.6)
  dinB (Rru_A3530): DNA polymerase IV (EC 2.7.7.7)

Biological process: SOS response
Effector: DNA damage
Regulator family: LexA
Regulator locus tag: Rru_A1898
Regulog: LexA - Rhodospirillales
